Relations of Homo sapiens MERTK in Comparative Toxicogenomics Database, through Pathway Commons
This database curates links between chemicals and genes. Its gene-to-gene pairs are inferred by rule, often only because both genes are linked to the same chemical, so the cited papers may not show a direct effect.

MERTK has its expression controlled by EGF [PMID 24758408]; PPARA [PMID 19710929]; TGFB1 [PMID 30165855].
MERTK has its state changed by AQP7 [PMID 11972053, 32406909]; AQP9 [PMID 11972053, 19341753, 32406909]; AS3MT [PMID 28537708, 32406909]; CTSL [PMID 23968587, 32406909]; CXCL8 [PMID 25435355, 28238931]; GSTO1 [PMID 16930657, 32406909]; HSPA1A [PMID 25435355, 31730894]; PNP [PMID 12928150, 19248796, 32406909]; SLCO1B1 [PMID 16479312, 32406909].
MERTK is affected by 17beta-estradiol [PMID 24758408, 30165855, 32145629]; 17beta-hydroxy-5alpha-androstan-3-one [PMID 29581250]; 2,3,7,8-tetrachlorodibenzodioxine [PMID 20106945]; 2-palmitoylglycerol [PMID 37199045]; 5-aza-2'-deoxycytidine [PMID 23300844]; 8-Br-cAMP [PMID 22079614]; Arsenic Trioxide [PMID 20458559, 29633893]; CGP 52608 [PMID 28238834]; Copper [PMID 20971185]; DDD [PMID 28263720]; DDE [PMID 28263720]; DDT [PMID 28263720]; N(alpha)-methyl-L-tryptophan [PMID 31054353]; S-(1,2-dichlorovinyl)-L-cysteine [PMID 35811015]; acrylamide [PMID 32763439]; aflatoxin B1 [PMID 27153756, 30157460, 32234424]; aldrin [PMID 28263720]; all-trans-retinoic acid [PMID 33167477]; arsenite(3-) [PMID 32406909]; benzo[a]pyrene [PMID 20064835, 20106945, 25435355, 27901495]; caffeine [PMID 35688186]; calcitriol [PMID 21592394]; cisplatin [PMID 23300844, 27392435]; cytarabine [PMID 21198554]; dieldrin [PMID 28263720].
MERTK is affected by doxorubicin [PMID 29803840]; endrin [PMID 28263720]; fenofibrate [PMID 25572481]; hexachlorocyclohexane [PMID 28263720]; lipopolysaccharide [PMID 17047157, 25890327, 35811015]; methylarsonous acid [PMID 23487506]; methylisothiazolinone [PMID 31629900]; nickel atom [PMID 24768652, 25583101]; nickel dichloride [PMID 17312168]; ozone [PMID 26035830]; paracetamol [PMID 29067470, 33387578]; perfluorooctanoic acid [PMID 36326898]; phorbol 13-acetate 12-myristate [PMID 17047157]; pirinixic acid [PMID 19710929]; potassium chromate [PMID 22714537]; simvastatin [PMID 28263720]; sodium arsenite [PMID 16014739, 22714537, 29301061]; sodium dichromate [PMID 17685462]; sunitinib [PMID 31533062]; tamoxifen [PMID 24758408]; testosterone [PMID 21592394]; trichostatin A [PMID 24935251, 28542535]; triclosan [PMID 30510588]; urethane [PMID 28818685]; valproic acid [PMID 19101580, 23179753, 23527032, 24935251, 28001369, 29154799 and 1 more].
MERTK is in a complex with G3BP1; RORA.